Pathway: purine nucleotide biosynthesis
Organism: Escherichia coli O139:H28 (strain E24377A / ETEC)

Class: Purine metabolism

Regulator: HTH-type transcriptional repressor PurR, gene purR (EcE24377A_1873), UniProt A7ZMC4
  Function: Is the main repressor of the genes involved in the de novo synthesis of purine nucleotides, regulating purB, purC, purEK, purF, purHD, purL, purMN and guaBA expression. PurR is allosterically activated to bind its cognate DNA by binding the purine corepressors, hypoxanthine or guanine, thereby effecting transcription repression.
